Text mining of the figure suggests these Homo sapiens genes: SLC2A1, HK2, KCNA5, KIF2A, KLK2, HOOK2, PFKM, LDHA, LDHB, LDHC

Caption: Simplified scheme of the energetic metabolism in cancer cells. Aerobic Glycolysis, Pentose Pyruvate Pathway, and TCA cycle. Natural compounds which inhibit the glycolytic pathway according to in vitro studies (the ligand-binding screening studies without in vitro testing were excluded): 1. Apigenin, 2. Berberine, 3. Bergapten, 4. Chrysin, 5. Costunolide, 6. Daidzein, 7. Deguelin, 8. Dioscin, 9. Epigallocatechin, 10. Epigallocatechin gallate, 11. Galloflavin, 12. Genistein, 13. Gliotoxin, 14. Glucopiericidin A, 15. Kaempferol, 16. Oleanolic acid, 17. Oroxylin A, 18. Phloretin, 19. Pseurotin A, 20. Prosapogenin A, 21. Quercetin, 22. Resveratrol, 23. Scutellarin, 24. Silybin, 25. Shikonin, 26. Sulforaphane, 27. Wogonin, 28. Worenine, 29. Xanthohumol. The red-colored enzymes represent key regulators of the glycolytic pathway.
Paper: Phytochemicals as Regulators of Tumor Glycolysis and Hypoxia Signaling Pathways: Evidence from In Vitro Studies. Ioana-Ecaterina Pralea, et al. Pharmaceuticals (Basel). 2022 Jul;15(7):808. PMC9315613, F2
Pathway figure: Phytochemicals as Regulators of Tumor Glycolysis and Hypoxia Signaling Pathways: Evidence from In Vitro Studies
